Organism: Mus musculus

Receptors in cell-cell communication lists:
1. Tbxa2r (Thromboxane A2 receptor): listed by CellChatDB v2; Prostaglandin signalling; non-protein signaling; PMID 34949672, 9087816

Ligand: TXA2 (made or released through Tbxas1)